Pathway figure: Small-molecule Hedgehog pathway inhibitors and effects on the Hedgehog signalling pathway
Paper: The Hedgehog signalling pathway in breast development, carcinogenesis and cancer therapy. Mun Hui, et al. Breast Cancer Res. 2013;15(2):203-203. PMC3672663, Figure 3

Caption: Small-molecule Hedgehog pathway inhibitors and effects on the Hedgehog signalling pathway. Currently, all of the small-molecule Hedgehog (Hh) pathway therapeutics in clinical trial target Smoothened (SMO). Several compounds targeting the Hh pathway either upstream or downstream of SMO are under development and could be an alternative strategy to overcome acquired resistance to Smo-targeting therapies. GLI, Glioma-associated oncoprotein;HHIP, Hh-interacting protein; PTCH, Patched.
